O-acetyl-(R)-carnitine(out) + Na(+)(out) = O-acetyl-(R)-carnitine(in) + Na(+)(in)
Rhea reaction RHEA:72099

Left side:
- O-acetyl-(R)-carnitine [O-acetyl-L-carnitine] (outside): CHEBI:57589; formula C9H17NO4, charge 0; SMILES CC(=O)O[C@H](CC(=O)[O-])C[N+](C)(C)C
- Na(+) [sodium(1+)] (outside): CHEBI:29101; formula Na, charge 1; SMILES [Na+]
Right side:
- O-acetyl-(R)-carnitine [O-acetyl-L-carnitine] (inside): CHEBI:57589; formula C9H17NO4, charge 0; SMILES CC(=O)O[C@H](CC(=O)[O-])C[N+](C)(C)C
- Na(+) [sodium(1+)] (inside): CHEBI:29101; formula Na, charge 1; SMILES [Na+]
Reaction SMILES (left to right): CC(=O)O[C@H](CC(=O)[O-])C[N+](C)(C)C.[Na+]>>CC(=O)O[C@H](CC(=O)[O-])C[N+](C)(C)C.[Na+]
Status: approved, transport across a membrane, chemically balanced.
Specific form of: an O-acyl-(R)-carnitine(out) + Na(+)(out) = an O-acyl-(R)-carnitine(in) + Na(+)(in) (RHEA:72107)

Enzymes curated in Swiss-Prot (3 proteins, 3 organisms):
- Homo sapiens (Human): SLC22A5, Organic cation/carnitine transporter 2 (O76082; experimental; PMID:10454528, PMID:10525100)
- Rattus norvegicus (Rat): Slc22a5, Organic cation/carnitine transporter 2 (O70594; experimental; PMID:10454528)
- Mus musculus (Mouse): Slc22a5, Organic cation/carnitine transporter 2 (Q9Z0E8; by similarity)

Literature: PMID:10454528, PMID:10525100
